Organism: Cyanobacteria
Source: RegPrecise 3
Regulator type: Transcription factor
Regulation mode: repressor (activator)
Genomes: Synechococcus elongatus PCC 7942 (2 genes); Synechocystis sp. PCC 6803 (14 genes); Synechococcus sp. PCC 7002 (6 genes); Cyanothece sp. PCC 8801 (21 genes); Cyanothece sp. ATCC 51142 (23 genes); Prochlorococcus marinus str. MIT 9313 (3 genes); Synechococcus sp. WH 8102 (1 genes); Nostoc sp. PCC 7120 (17 genes); Thermosynechococcus elongatus BP-1 (6 genes); Trichodesmium erythraeum IMS101 (16 genes); Synechococcus sp. JA-3-3Ab (4 genes); Cyanothece sp. PCC 7425 (13 genes); Microcystis aeruginosa NIES-843 (6 genes)
Most common sites: ACTGATAATAATCCCA, TGTGATTAAGCACACA, AATGACATCAATCACG, AGTGAAAAAACTCACT, TGTGACAATAAACACC, TTTGATCAAAGTCCTA

Regulated gene orthologs, most conserved first:
- apcC (Phycobilisome linker polypeptide, allophycocyanin-associated): 7 of 13 genomes (PCC8801_2788, cce_2911, SYNW0483, null, Tery_3647, CYA_2225, MAE_10240)
- murF (UDP-N-acetylmuramoyl-tripeptide--D-alanyl-D-alanine ligase (EC 6.3.2.10)): 6 of 13 genomes (slr1351, SYNPCC7002_A2693, PCC8801_2372, cce_4424, null, CYA_0077)
- ackA (Acetate kinase (EC 2.7.2.1)): 5 of 13 genomes (Synpcc7942_2079, PCC8801_3887, cce_0800, all2561, MAE_02800)
- SYNPCC7002_A1600 (Conserved hypothetical protein): 5 of 13 genomes (slr0442, SYNPCC7002_A1600, cce_3647, Cyan7425_5163, MAE_53490)
- serS (Seryl-tRNA synthetase (EC 6.1.1.11)): 5 of 13 genomes (slr1703, PCC8801_3186, cce_0927, null, Cyan7425_4645)
- sigF (RNA polymerase sigma-37): 5 of 13 genomes (SYNPCC7002_A1924, PCC8801_4329, null, Tery_3916, Cyan7425_3949)
- sufR (Iron-sulfur cluster biogenesis regulator, DeoR family): 5 of 13 genomes (PCC8801_0414, cce_0683, PMT1607, all2491, MAE_23100)
- ppa (inorganic pyrophosphatase): 5 of 13 genomes (PCC8801_2042, cce_4329, all3570, Tery_1519, Cyan7425_1645)
- SYNPCC7002_A0687 (Conserved hypothetical protein): 4 of 13 genomes (slr0013, PCC8801_0091, cce_3288, PMT0719)
- slr1503 (Predicted aldo/keto reductase): 4 of 13 genomes (slr1503, PCC8801_0019, cce_2512, Tery_2155)
- SYNPCC7002_A2113 (Transglutaminase-like protein): 4 of 13 genomes (sll1608, PCC8801_3693, Tery_0156, Cyan7425_1077)
- gap2 (Glyceraldehyde-3-phosphate dehydrogenase (EC 1.2.1.59)): 4 of 13 genomes (SYNPCC7002_A0106, PCC8801_2557, all5062, Tery_4030)
- cupA (Carbon dioxide hydration protein): 4 of 13 genomes (SYNPCC7002_A0174, CYA_0638, Cyan7425_4859, MAE_15160)
- cupS (Carbon dioxide uptake protein): 4 of 13 genomes (SYNPCC7002_A0175, PCC8801_1006, alr1320, CYA_0636)
- nifW (Nitrogenase-stabilizing/protective protein): 4 of 13 genomes (PCC8801_1793, cce_0568, all1433, Tery_4142)
- hesA (Nitrogen fixation related protein): 4 of 13 genomes (PCC8801_1794, cce_0569, all1432, Tery_4143)
- hesB (Nitrogen fixation related protein): 4 of 13 genomes (PCC8801_1795, cce_0570, all1431, Cyan7425_4803)
- rlpA (Predicted lipoprotein A): 4 of 13 genomes (PCC8801_1079, cce_3687, tlr0333, Cyan7425_3340)
- nifB (FeMo nitrogenase cofactor biosynthesis protein): 4 of 13 genomes (cce_0554, all1517, Tery_4133, Cyan7425_2361)
- SYNPCC7002_A0129 (Transcription regulator, AbrB family): 3 of 13 genomes (Synpcc7942_1969, PMT0464, null)
- chlA-II (Magnesium-protoporphyrin IX monomethyl ester cyclase 2 (EC 1.14.13.81)): 3 of 13 genomes (sll1874, PCC8801_3705, MAE_46620)
- nifX (Nitrogen fixation protein): 3 of 13 genomes (PCC8801_1790, all1436, Tery_4140)
- nifK1 (Nitrogen fixation protein): 3 of 13 genomes (PCC8801_1791, all1435, Tery_4141)
- nifK2 (Nitrogen fixation protein): 3 of 13 genomes (PCC8801_1792, cce_0567, asl1434)
- nifS (Cysteine desulfurase (EC 2.8.1.7)): 3 of 13 genomes (PCC8801_1783, cce_0557, Cyan7425_2362)
- coxB (Cytochrome c oxidase subunit 2 (EC 1.9.3.1)): 3 of 13 genomes (cce_1977, alr2514, Tery_1779)
- coxA (Cytochrome c oxidase subunit 1 (EC 1.9.3.1)): 3 of 13 genomes (cce_1976, alr2515, Tery_1778)
- cce_0244 (Conserved hypothetical protein): 3 of 13 genomes (cce_0244, all1210, Tery_3463)
- crp (cAMP responsive transcription regulator, Fnr-Crp family): 2 of 13 genomes (sll1371, Tery_1557)
- sll1372 (Predicted membrane protein): 2 of 13 genomes (sll1372, Tery_1556)
- sll1708 (Two component transcriptional regulator, LuxR family): 2 of 13 genomes (sll1708, cce_2365)
- coxC (Cytochrome c oxidase subunit 3 (EC 1.9.3.1)): 2 of 13 genomes (cce_1975, alr2516)
- Cyan7425_4795 (Mo-dependent nitrogenase family protein): 2 of 13 genomes (all1439, Cyan7425_4795)
- slr1667 (Hypothetical protein): 1 of 13 genomes (slr1667)
- slr1668 (Hypothetical protein): 1 of 13 genomes (slr1668)
- cce_0555 (Conserved hypothetical protein, putatuve subunit of nitrogenase): 1 of 13 genomes (cce_0555)
- cce_0556 (4Fe-4S ferredoxin subunit of nitrogenase): 1 of 13 genomes (cce_0556)
- nifU (Nitrogen fixation protein): 1 of 13 genomes (Cyan7425_2363)

Regulog: Crp - Cyanobacteria
Effector: Cyclic 3',5'-AMP
Regulator family: CRP
